EC 1.1.99.6, D-2-hydroxy-acid dehydrogenase (SABIO-RK enzyme)
Other names: (R)-2-hydroxy-acid:acceptor 2-oxidoreductase; D-2-hydroxy acid dehydrogenase; (R)-2-hydroxy-acid:(acceptor) 2-oxidoreductase
Class: Oxidoreductases > Acting on the CH-OH group of donors > With other acceptors

Reactions measured:
- D-Lactate + Acceptor <-> Pyruvate + Reduced acceptor
- D-Lactate + Phenazine methosulfate <-> Pyruvate + Reduced phenazine methosulfate